Organism: Shewanella oneidensis (strain ATCC 700550 / JCM 31522 / CIP 106686 / LMG 19005 / NCIMB 14063 / MR-1)

Sub-pathway: AMP from IMP
Step 1 of 2: Adenylosuccinate synthetase, gene purA (SO_3937), UniProt Q8EAG5, EC 6.3.4.4
  IMP + L-aspartate + GTP = N(6)-(1,2-dicarboxyethyl)-AMP + GDP + phosphate + 2 H(+) [RHEA:15753]
  Cofactors: Mg(2+)
  Location: Cytoplasm
  Function: Plays an important role in the de novo pathway of purine nucleotide biosynthesis. Catalyzes the first committed step in the biosynthesis of AMP from IMP.
  Evidence for the pathway: by sequence model

Pathway: AMP biosynthesis via de novo pathway (purine metabolism) in Shewanella oneidensis (strain ATCC 700550 / JCM 31522 / CIP 106686 / LMG 19005 / NCIMB 14063 / MR-1).
